Sno1p/Snz1p complex
Organism: Saccharomyces cerevisiae S288C
Source: CYC2008 curated catalogue

Subunits:
1. SNO1
2. SNZ1

Method: Reconstituted Complex
References: PMID 14764090